ARMC8: pathway-derived functional interactions
Reactome functional interaction network. Organism: Homo sapiens.

- ARMC8 acts on [catalysis] LDHA, PKM, RPS27A, UBA52, UBB, UBC.
- ARMC8 is functionally linked, without direction, to [same complex] GID4, GID8, MAEA, MKLN1, RANBP9, RMND5A, RMND5B, WDR26.